# ArsR regulon

Organism: Desulfovibrio desulfuricans G20
Source: RegPrecise 3
Regulator type: Transcription factor
Regulation mode: repressor
Size: 5 genes in 3 operons
Method: comparative genomics reconstruction; positions are relative to the first gene's start codon

Regulated operons:
- arsR-Dde_3722. Sites: ATTTGGCTGAATCGCCAAAT at -88 (score 5.7); ATTTGGCGAAAAAGCCAAAT at -39 (score 5.7). Genes: arsR (Dde_3721): ArsR family transcriptional regulator; Dde_3722: permease.
- Dde_2777-Dde_2778. Site: ATTTGGCGAATCAGCCAAAC at -31 (score 5.5). Genes: Dde_2777: permease; Dde_2778: redox-active disulfide protein 2.
- arsR. Site: GCTTGGCCTAATTGCCAAAT at -11 (score 5.1). Genes: arsR (Dde_2776): ArsR family transcriptional regulator.

Biological process: Arsenic resistance
Effector: Arsenate
Regulator family: ArsR
Regulator locus tag: Dde_3721, Dde_2776
Regulog: ArsR - Desulfovibrionales
